# hsa-miR-34c-5p

Organism: Mus musculus
Source: miRTarBase
Content: experimentally tested microRNA to target interactions; genes are those of the organism named

Repressed targets with strong evidence (2):
- Bcl2 (B cell leukemia/lymphoma 2): Luciferase reporter assay, Western blot (site gaaucagcuauuuacugcca); PMID 22203953
- Sgcb (sarcoglycan, beta (dystrophin-associated glycoprotein)): Luciferase reporter assay (site AAATTCTGCTACAAGCATTGCCCT, AAATTCTGCTACAAG); PMID 23038777
